Hdac5 (MGI:MGI:1333784)
Organism: Mus musculus
Type: Gene Ontology causal activity model

Annotated activities:
- Hdac5 has histone deacetylase activity [direct assay: PMID 9891014]
- Hdac5 acts causally upstream of or within multicellular organismal response to stress [mutant phenotype: PMID 17988634]
- Hdac5 acts causally upstream of or within heart development (results in development of interventricular septum) [genetic interaction: PMID 15367668]
- Hdac5 acts causally upstream of or within regulation of striated muscle cell differentiation (occurs in skeletal muscle tissue) [genetic interaction: PMID 17786239]
- Hdac5 acts causally upstream of or within negative regulation of transcription by RNA polymerase II [direct assay: PMID 23926128]
- Hdac5 acts causally upstream of or within response to cocaine [direct assay: PMID 17988634]
- Hdac5 acts causally upstream of or within regulation of skeletal muscle fiber development (occurs in slow muscle cell; occurs in skeletal muscle tissue) [genetic interaction: PMID 17786239]
- Hdac5 acts causally upstream of or within negative regulation of DNA-templated transcription [direct assay: PMID 16260608]
- Hdac5 acts causally upstream of or within negative regulation of gene expression [mutant phenotype: PMID 23926128]
- Hdac5 acts causally upstream of or within osteoblast development (results in development of osteoblast) [mutant phenotype: PMID 15990875]
- Hdac5 acts causally upstream of or within negative regulation of transcription by RNA polymerase II (input Bglap) [genetic interaction: PMID 15990875]
- Hdac5 acts causally upstream of or within negative regulation of osteoblast differentiation [mutant phenotype: PMID 15990875]
- Hdac5 has protein binding; input Ncor2 [physical interaction: PMID 10640276]
- Hdac5 has protein binding; input Dnajb6 [physical interaction: PMID 16260608]
- Hdac5 has protein binding; input Hr [physical interaction: PMID 11641275]
- Hdac5 has protein binding; input Hdac4 [physical interaction: PMID 18332106]
- Hdac5 has protein binding; input Myocd [physical interaction: PMID 15601857]
- Hdac5 has protein binding; input Runx2 [physical interaction: PMID 15990875]
- Hdac5 has protein binding; input Smad3 [physical interaction: PMID 15990875]
- Hdac5 has transcription corepressor activity; input Bglap [genetic interaction: PMID 15990875]
- Hdac5 has transcription corepressor activity [direct assay: PMID 10640276]
Other statements:
- Hdac5 (located in cytoplasm) [direct assay: PMID 11081517]
- Hdac5 (located in cytosol) [direct assay: PMID 18332106]
- Hdac5 (located in nuclear body) [direct assay: PMID 11641275]
- Hdac5 (located in nucleus) [direct assay: PMID 18198354]
- regulation of skeletal muscle fiber development (occurs in skeletal muscle tissue) [genetic interaction: PMID 17786239]